EC 3.5.2.16, maleimide hydrolase (SABIO-RK enzyme)
Other names: cyclic-imide amidohydrolase (decyclizing); imidase; cyclic imide hydrolase; cyclic-imide amidohydrolase (decyclicizing) [misprint]
Class: Hydrolases > Acting on carbon-nitrogen bonds, other than peptide bonds > In cyclic amides

Reactions measured:
- H2O + Maleimide <-> Maleamate
- H2O + Phthalimide <-> Phthalamic acid
- H2O + Succinimide <-> Succinamate
- H2O + Glutarimide <-> Glutaramate
- H2O + 2,4-Thiazolidinedione <-> (Carbamoylsulfanyl)acetic acid
- H2O + Rhodanine <-> (Carbamothioylsulfanyl)acetic acid
- H2O + Parabanic acid <-> Oxalureate
- H2O + Thiohydantoin <-> 2-(Carbamothioylamino)acetic acid